# Vancomycin resistance
KEGG reference pathway map01502
Class: Human Diseases > Drug resistance: antimicrobial

Vancomycin (VCM) is a glycopeptide antibiotic agent that inhibits the synthesis of peptidolgycan in the production of bacterial cell walls. It is active in most Gram-positive bacteria and acts by binding to the D-Ala-D-Ala C-terminus of pentapeptide, thus blocking the addition of subunits to the peptidoglycan backbone. The resistance to VCM was first described among enterococci in the late 1980s in Europe. Subsequently, vancomycin-resistant enteococci (VRE) have been observed in many countries. The genes encoding resistance are carried on plasmids that can tranfer themselves from cell to cell and on tranponsons that can jump from plamids to the chromosome. Up to now, at least six resistance operon types are characterized, namely VanA, VanB, VanC, VanD, VanE and VanG. The VanA and VanB operons are detected on plasmids or in the chromosome, whereas the rest are found in the chromosome. In addition, Streptomyces, which is non-pathogenic, non-glycopeptide-producing actinomycete, also shows high-level resistance to VCM. In Streptomyces, novel genes (vanK and vanJ) are characterized with no counterparts found in the resistance clusters of pathogenic bacteria. The expression of vancomycin resistance pathway is induced by the VanS-VanR two component system, and D-Ala-D-Lac or D-Ala-D-Ser dipsipeptides are formed in place of D-Ala-D-Ala dipeptide. Thus, VCM cannot bind to pentadepsipeptide[D-Lac] or pentadepsipeptide[D-Ser]. The D-Ala-D-Lac variation shows high levels of resistance to VCM, especially in VanA type, wheras the D-Ala-D-Ser variation shows low levels of resistance. The modified pepidoglycan can interact with cross-linking enzymes (PBPs), thus cell wall is successfully formed.

Interactions and regulation:
  Key: -> activation, -| inhibition, => induced expression, =| repressed expression, --- binding, -+- dissociation, ..> indirect effect, -/- lost interaction, ... state change.
  Vancomycin is linked to vanSB/vanSC/vanSAc (relation type not given)
  vanSB/vanSC/vanSAc -> vanRB/vanRC/vanRAc (phosphorylation)
  vanRB/vanRC/vanRAc => vanX; vanH; vanB; vanXY; vanC; vanK; vanY; vanT

Orthologs on the map:
  phospho-N-acetylmuramoyl-pentapeptide-transferase (mraY, K01000) [EC 2.7.8.13]
  alanine racemase (alr, K01775) [EC 5.1.1.1]
  Alr-MurF fusion protein (alr-murF, K01798) [EC 5.1.1.1, 6.3.2.10]
  D-alanine-D-alanine ligase (ddl, K01921) [EC 6.3.2.4]
  UDP-N-acetylmuramoyl-tripeptide--D-alanyl-D-alanine ligase (murF, K01929) [EC 6.3.2.10]
  UDP-N-acetylglucosamine--N-acetylmuramyl-(pentapeptide) pyrophosphoryl-undecaprenol N-acetylglucosamine transferase (murG, K02563) [EC 2.4.1.227]
  zinc D-Ala-D-Ala carboxypeptidase (vanY, K07260) [EC 3.4.17.14]
  zinc D-Ala-D-Ala dipeptidase (vanX, K08641) [EC 3.4.13.22]
  D-alanine---(R)-lactate ligase (vanB, vanA, K15739) [EC 6.1.2.1]
  two-component system, OmpR family, response regulator VanR (vanRB, vanR, K18344)
  two-component system, OmpR family, sensor histidine kinase VanS (vanSB, vanS, K18345) [EC 2.7.13.3]
  vancomycin resistance protein VanW (vanW, K18346)
  D-specific alpha-keto acid dehydrogenase (vanH, K18347) [EC 1.1.1.-]
  serine/alanine racemase (vanT, K18348) [EC 5.1.1.18, 5.1.1.1]
  two-component system, OmpR family, response regulator VanR (vanRC, vanRE, K18349)
  two-component system, OmpR family, sensor histidine kinase VanS (vanSC, vanSE, K18350) [EC 2.7.13.3]
  two-component system, OmpR family, sensor histidine kinase VanS (vanSAc, K18351) [EC 2.7.13.3]
  two-component system, OmpR family, response regulator VanR (vanRAc, K18352)
  vancomycin resistance protein VanJ (vanJ, K18353)
  vancomycin resistance protein VanK (vanK, K18354)
  D-alanine---D-serine ligase (vanC, vanE, K18856) [EC 6.3.2.35]
  zinc D-Ala-D-Ala dipeptidase/carboxypeptidase (vanXY, K18866) [EC 3.4.13.22, 3.4.17.14]

Compounds:
  Pyruvate (C00022)
  Glycine (C00037)
  L-Alanine (C00041)
  UDP-N-acetyl-alpha-D-glucosamine (C00043)
  L-Serine (C00065)
  D-Alanine (C00133)
  (R)-Lactate (C00256)
  D-Serine (C00740)
  D-Alanyl-D-alanine (C00993)
  UDPMurNAc(oyl-L-Ala-D-gamma-Glu-L-Lys-D-Ala-D-Ala) (C04702)
  UDP-N-acetylmuramoyl-L-alanyl-gamma-D-glutamyl-L-lysine (C05892)
  UDP-N-acetylmuramoyl-L-alanyl-D-glutamyl-L-lysyl-D-alanine (C06432)
  Vancomycin (C06689)
  Teicoplanin (C15820)
  D-Alanyl-(R)-lactate (C19694)
  D-Alanyl-D-serine (C19719)
  UDPMurNAc(oyl-L-Ala-gamma-D-Glu-L-Lys-D-Ala-D-Lac) (C20869)
  UDPMurNAc(oyl-L-Ala-gamma-D-Glu-L-Lys-D-Ala-D-Ser) (C20873)
  Undecaprenyl-diphospho-N-acetylmuramoyl-(N-acetylglucosamine)-L-alanyl-gamma-D-glutamyl-L-lysyl-D-alanyl-D-serine (C20874)
  Undecaprenyl-diphospho-N-acetylmuramoyl-(N-acetylglucosamine)-L-alanyl-gamma-D-glutamyl-L-lysyl-D-alanyl-D-lactate (C20875)
  UDP-N-acetylmuramoyl-L-alanyl-D-glutamyl-LL-2,6-diaminopimeloyl-D-alanyl-D-lactate (C20880)
  Undecaprenyl-diphospho-N-acetylmuramoyl-(N-acetylglucosamine)-L-alanyl-D-glutamyl-LL-2,6-diaminopimeloyl-D-alanyl-D-Lactate (C20881)
  Undecaprenyl-diphospho-N-acetylmuramoyl-(N-acetylglucosamine)-L-alanyl-D-glutamyl-LL-2,6-diaminopimeloyl-(glycyl)-D-alanyl-D-lactate (C20882)
  UDP-N-acetylmuramoyl-L-alanyl-gamma-D-glutamyl-LL-2,6-diaminopimelate (C20886)

Modules:
  Vancomycin resistance, D-Ala-D-Lac type (M00651)
  Vancomycin resistance, D-Ala-D-Ser type (M00652)

Related pathways:
  Peptidoglycan biosynthesis (map00550)

References:
  Courvalin P. Vancomycin resistance in gram-positive cocci. Clin Infect Dis 42 Suppl 1:S25-34 (2006) doi:10.1086/491711
  Chancey ST et al. Acquired inducible antimicrobial resistance in Gram-positive bacteria. Future Microbiol 7:959-78 (2012) doi:10.2217/fmb.12.63
  Arthur M et al. Glycopeptide resistance in enterococci. Trends Microbiol 4:401-7 (1996) PMID:8899966
  Cetinkaya Y et al. Vancomycin-resistant enterococci. Clin Microbiol Rev 13:686-707 (2000) doi:10.1128/CMR.13.4.686-707.2000
  Reynolds PE et al. Glycopeptide resistance mediated by enterococcal transposon Tn1546 requires production of VanX for hydrolysis of D-alanyl-D-alanine. Mol Microbiol 13:1065-70 (1994) PMID:7854121
  Evers S and Courvalin P. Regulation of VanB-type vancomycin resistance gene expression by the VanS(B)-VanR (B) two-component regulatory system in Enterococcus faecalis V583. J Bacteriol 178:1302-9 (1996) PMID:8631706
  Reynolds PE et al. Gene vanXYC encodes D,D -dipeptidase (VanX) and D,D-carboxypeptidase (VanY) activities in vancomycin-resistant Enterococcus gallinarum BM4174. Mol Microbiol 34:341-9 (1999) doi:10.1046/j.1365-2958.1999.01604.x
  Podmore AH and Reynolds PE. Purification and characterization of VanXY(C), a D,D-dipeptidase/D,D-carboxypeptidase in vancomycin-resistant Enterococcus gallinarum BM4174. Eur J Biochem 269:2740-6 (2002) doi:10.1046/j.1432-1033.2002.02946.x
  Reynolds PE and Courvalin P. Vancomycin resistance in enterococci due to synthesis of precursors terminating in D-alanyl-D-serine. Antimicrob Agents Chemother 49:21-5 (2005) doi:10.1128/AAC.49.1.21-25.2005
  Arias CA et al. Serine and alanine racemase activities of VanT: a protein necessary for vancomycin resistance in Enterococcus gallinarum BM4174. Microbiology 146 ( Pt 7):1727-34 (2000) doi:10.1099/00221287-146-7-1727
  Hong HJ et al. Vancomycin resistance VanS/VanR two-component systems. Adv Exp Med Biol 631:200-13 (2008) doi:10.1007/978-0-387-78885-2_14
  Depardieu F et al. The vanG glycopeptide resistance operon from Enterococcus faecalis revisited. Mol Microbiol 50:931-48 (2003) doi:10.1046/j.1365-2958.2003.03737.x
  McKessar SJ et al. Genetic characterization of vanG, a novel vancomycin resistance locus of Enterococcus faecalis. Antimicrob Agents Chemother 44:3224-8 (2000) doi:10.1128/AAC.44.11.3224-3228.2000
  Kwun MJ et al. In vivo studies suggest that induction of VanS-dependent vancomycin resistance requires binding of the drug to D-Ala-D-Ala termini in the peptidoglycan cell wall. Antimicrob Agents Chemother 57:4470-80 (2013) doi:10.1128/AAC.00523-13
  Hong HJ et al. Characterization of an inducible vancomycin resistance system in Streptomyces coelicolor reveals a novel gene (vanK) required for drug resistance. Mol Microbiol 52:1107-21 (2004) doi:10.1111/j.1365-2958.2004.04032.x
  Hong HJ et al. The role of the novel Fem protein VanK in vancomycin resistance in Streptomyces coelicolor. J Biol Chem 280:13055-61 (2005) doi:10.1074/jbc.M413801200
  Hutchings MI et al. The vancomycin resistance VanRS two-component signal transduction system of Streptomyces coelicolor. Mol Microbiol 59:923-35 (2006) doi:10.1111/j.1365-2958.2005.04953.x
  Hesketh A et al. Genome-wide dynamics of a bacterial response to antibiotics that target the cell envelope. BMC Genomics 12:226 (2011) doi:10.1186/1471-2164-12-226
  Koteva K et al. A vancomycin photoprobe identifies the histidine kinase VanSsc as a vancomycin receptor. Nat Chem Biol 6:327-9 (2010) doi:10.1038/nchembio.350
  PubMed ids linked to this entry: 10564477, 10878136, 11023964, 11036060, 12047383, 14617152, 15130128, 15616270, 15632111, 16323116, 16420361, 18792691, 20383152, 21569315, 22913355, 23836175, 7854121, 8631706, 8899966
